Pathway figure: To Eat and to Be Eaten: Mutual Metabolic Adaptations of Immune Cells and Intracellular Bacterial Pathogens upon Infection
Paper: To Eat and to Be Eaten: Mutual Metabolic Adaptations of Immune Cells and Intracellular Bacterial Pathogens upon Infection. Wolfgang Eisenreich, et al. Front Cell Infect Microbiol. 2017;7:316. PMC5508010, F5
Possible Homo sapiens genes, matched automatically to the figure's text: TIGAR, MYC, PTEN

Caption: (A) Important regulators of the mammalian cell metabolism are (proto)-oncogenes and tumor suppressors and interacting regulatory factors (e.g., PI3K/AKT, RAS, Myc, TORC1, HIF-1 and P53, PTEN, TIGAR, respectively) that control key reactions of the central catabolic pathways (including glutaminolysis) either positively (green dashed arrows) or negatively (red dashed arrows). (B) A schematic overview on the catabolic pathways including glycolysis (GL), pentose phosphate pathway (PPP), tricarboxylic acid (TCA) cycle and glutaminolysis (GLNLY) controlled by these key regulators. Green lines indicate upregulation of catabolic pathways and red lines downregulation of the pathways. Anabolic pathways (i.e., those leading to synthesis of nucleotides, amino acids, glutathione, lipids) which depend on intermediates of the catabolic pathways are (indirectly) also influenced by these regulators. The blue arrows above the regulators indicate interactions between them. See text for further details.
